Organism: Burkholderia pseudomallei (strain 1106a)

Sub-pathway: ADP-L-glycero-beta-D-manno-heptose from D-glycero-beta-D-manno-heptose 7-phosphate
Step 4 of 4: ADP-L-glycero-D-manno-heptose-6-epimerase, gene hldD (BURPS1106A_2939), UniProt A3NXW3, EC 5.1.3.20
  ADP-D-glycero-beta-D-manno-heptose = ADP-L-glycero-beta-D-manno-heptose [RHEA:17577]
  Cofactors: NADP(+)
  Function: Catalyzes the interconversion between ADP-D-glycero-beta-D-manno-heptose and ADP-L-glycero-beta-D-manno-heptose via an epimerization at carbon 6 of the heptose.
  Evidence for the pathway: by sequence model

Pathway: ADP-L-glycero-beta-D-manno-heptose biosynthesis (nucleotide-sugar biosynthesis) in Burkholderia pseudomallei (strain 1106a).
